SoxR regulon
Xanthomonas campestris pv. campestris str. ATCC 33913, CollecTF

Regulator gene: Q8P6Y4

Activated targets (1):
- XCC0300: site CCTCAACCATGCTTTAGG at NC_003902.1:368606-368623, EMSA, PSSM site search, qRT-PCR [RNA], Visual sequence inspection, PMID 22056938

Repressed targets (1):
- XCC2831: site CCTCAACCAAGGTTGAGG at NC_003902.1:3344464-3344481, EMSA, PSSM site search, qRT-PCR [RNA], Site directed mutagenesis, Visual sequence inspection, PMID 22056938
